Reaction: H2O + N-Acetyl-N-formyl-L-tryptophan methyl ester <-> Methanol + N-Acetyl-N-formyl-L-tryptophan (SABIO-RK)
MetaNetX Reaction: MNXR132246

Bacillus amyloliquefaciens: subtilisin (EC 3.4.21.62), apr (P00782). Source: Kinetic specificities of BPN' and Carlsberg subtilisins. Mapping the aromatic binding site (PMID 102640).
  N-Acetyl-N-formyl-L-tryptophan methyl ester + H2O => Methanol + N-Acetyl-N-formyl-L-tryptophan; rate law Michaelis-Menten; pH 7.2, 25 °C; kcat/Km(N-Acetyl-N-formyl-L-tryptophan methyl ester) 4400 ± 200 M^-1 s^-1, kcat 46.3 ± 1.2 s^-1, Km(N-Acetyl-N-formyl-L-tryptophan methyl ester) 0.0106 ± 0.0003 M
  N-Acetyl-N-formyl-L-tryptophan methyl ester + H2O => N-Acetyl-N-formyl-L-tryptophan + Methanol; rate law Michaelis-Menten; pH 6.5, 25 °C; Km(N-Acetyl-N-formyl-L-tryptophan methyl ester) 0.0042 ± 0.0002 M, kcat 15 ± 0.6 s^-1, kcat/Km(N-Acetyl-N-formyl-L-tryptophan methyl ester) 3600 ± 200 M^-1 s^-1
Bacillus licheniformis: subtilisin (EC 3.4.21.62).
  H2O + N-Acetyl-N-formyl-L-tryptophan methyl ester => N-Acetyl-N-formyl-L-tryptophan + Methanol; rate law Michaelis-Menten; pH 7.2, 25 °C; kcat/Km(N-Acetyl-N-formyl-L-tryptophan methyl ester) 2.8e+04 ± 1700 M^-1 s^-1, Km(N-Acetyl-N-formyl-L-tryptophan methyl ester) 0.0093 ± 0.0002 M, kcat 265 ± 6 s^-1
  N-Acetyl-N-formyl-L-tryptophan methyl ester + H2O => Methanol + N-Acetyl-N-formyl-L-tryptophan; rate law Michaelis-Menten; pH 6.5, 25 °C; kcat 38.1 ± 0.3 s^-1, kcat/Km(N-Acetyl-N-formyl-L-tryptophan methyl ester) 7500 ± 900 M^-1 s^-1, Km(N-Acetyl-N-formyl-L-tryptophan methyl ester) 0.0051 ± 0.0006 M